Organism: Klebsiella pneumoniae subsp. pneumoniae MGH 78578
Source: RegPrecise 3
Regulator type: Transcription factor
Regulation mode: repressor
Size: 4 genes in 3 operons
Method: comparative genomics reconstruction; positions are relative to the first gene's start codon

Regulated operons:
Operon nadA-pnuC
  Site: TGTTTAGCATATAAAACA at -88 (score 6.4)
  nadA (KPN_00754): Quinolinate synthetase (EC 4.1.99.-)
  pnuC (KPN_00755): Ribosyl nicotinamide transporter, PnuC-like
Operon pncB
  Site: TGTTCAATATATTAAACT at -118 (score 5.6)
  pncB (KPN_00967): Nicotinate phosphoribosyltransferase (EC 2.4.2.11)
Operon nadB
  Site: TGTTTAGTAAATTAAACA at -24 (score 6.4)
  nadB (KPN_02899): L-aspartate oxidase (EC 1.4.3.16)

Regulon: NadR regulon
Biological process: NAD biosynthesis
Effector: NAD
Regulator family: NadR
Regulator locus tag: KPN_04845
Regulog: NadR - Enterobacteriales
